GID4 (Homo sapiens): relations recorded in Comparative Toxicogenomics Database

GID4 is affected by 2-palmitoylglycerol [PMID 37199045]; N(alpha)-methyl-L-tryptophan [PMID 31054353]; bisphenol A [PMID 29275510]; cisplatin [PMID 27392435]; cyclosporin A [PMID 20106945, 27989131]; methyl methanesulfonate [PMID 23649840]; niclosamide [PMID 36318118]; sunitinib [PMID 31533062]; testosterone enanthate [PMID 17440010]; valproic acid [PMID 23179753, 25979313, 29154799].